Type: complex
Organism: Homo sapiens

Targets:
- [this complex] up-regulates Cell_adhesion (phenotype) (indirect). PMID 25388208
- [this complex] up-regulates the activity of PTK2 (indirect). PMID 15688067

Regulator: A4/b7 integrin
Identifier: SIGNOR-C187
Members: ITGA4, ITGB7